EC 1.3.99.B12: menaquinone-7 reductase (acceptor) (BRENDA)
Reaction: menaquinone-7 with partially saturated prenyl side chain + acceptor = menaquinone-7 + reduced acceptor
Class: Oxidoreductases > Acting on the CH-CH group of donors > With unknown physiological acceptors
Synonyms: AF0648, menaquinone-specific prenyl reductase

Hemmi, H.; Takahashi, Y.; Shibuya, K.; Nakayama, T.; Nishino, T. Menaquinone-specific prenyl reductase from the hyperthermophilic archaeon Archaeoglobus fulgidus (2005), J. Bacteriol., 187, 1937-1944.
Organisms: Archaeoglobus fulgidus
Protein: AF_0648 (O29609)
Natural substrates and products: menaquinone-7 + reduced acceptor -> ? (the enzyme is involved in the biosynthesis of menaquinone-7(14H) i.e. menaquinone with a fully saturated heptaprenyl side chain)
Substrates and products: menaquinone-7 + reduced dithionite -> menaquinone-7 with partially saturated prenyl side chain + dithionite (menaquinone-7 i.e. menaquinone with a fully saturated heptaprenyl side chain. The enzyme specifically reduces the prenyl side chain of menaquinone, whereas the prenyl moieties of ubiquinone-8 and geranygeranyl diphosphates are relatively resistant to reduction. The enzyme is not able to utilize NAD(P)H as the electron donor)
Cofactors: FAD (noncovalently bound to the enzyme)
Cloning: expression in Escherichia coli
Names used: AF0648; menaquinone-specific prenyl reductase (misleading)